Mitochondrial Protein Quality Control System
Mechanisms Underlying Muscle-Related Diseases and Aging: Insights into Pathophysiology and Therapeutic Strategies. Jialin Fan, et al. Muscles. 2025 Sep;4(3). PMC12371960, F1

Overview of the Mitochondrial Protein Quality Control System. Abbreviation: ATP, Adenosine Triphosphate; CLPP, Caseinolytic Mitochondrial Matrix Peptidase Proteolytic Subunit; CLPX, Caseinolytic Mitochondrial Matrix Peptidase Chaperone Subunit; ER, Endoplasmic Reticulum; ETC, Electron Transport Chain; IMM, Inner Mitochondrial Membrane; LON, LON Protease; MDV, Mitochondrial-Derived Vesicle; Mito-ribosome, Mitochondrial Ribosome; OMM, Outer Mitochondrial Membrane; PINK1, PTEN-Induced Putative Kinase 1; TIM, Translocase of the Inner Membrane; TOM, Translocase of the Outer Membrane [43,44,45,46,47,48,49,50,51,52,53,54,55,56,57,58,59,60,61,62,63,64,65,66,67,68,69,70,71,72]. Mitochondria maintain proteostasis through a series of coordinated mechanisms, including the proteasome, autophagy, lysosomal degradation, mitophagy, mitochondrial-derived vesicles (MDVs), and the exopher pathway. Within mitochondria, nascent proteins are synthesized by the mitochondrial ribosome (Mito-ribosome) and folded with the assistance of molecular chaperones. Misfolded or damaged proteins are degraded by mitochondrial proteases such as LON and the CLPP–CLPX complex or exported for cytosolic degradation. The PQC system also involves the import of nuclear-encoded proteins via the translocase of the outer (TOM) and inner (TIM) mitochondrial membranes. Damaged or dysfunctional mitochondria are removed by mitophagy, a process regulated by PINK1 and lysosomal machinery. Alternatively, MDVs bud from mitochondria to transport damaged contents to lysosomes [42,43,44,45,46,47,48,49,50,51,52,53,54,55,56,57,58,59,60,61,62,63,64,65,66,67,68,69,70,71,72,73,74,75,76,77]. The exopher pathway facilitates the extrusion of damaged organelles and protein aggregates for extracellular clearance [78,79,80]. Together, these pathways coordinate mitochondrial protein turnover and help preserve mitochondrial integrity and function

Candidate Homo sapiens genes, from OCR of the figure and alias matching: PINK1, CLPX, CLPP
Candidate Mus musculus genes, from OCR of the figure and alias matching: Pink1, Clpx, Clpp
